Organism: Ralstonia pickettii (strain 12J)

Sub-pathway: GMP from XMP (L-Gln route)
Step 1 of 1: GMP synthase [glutamine-hydrolyzing], gene guaA (Rpic_1308), UniProt B2UBD1, EC 6.3.5.2
  XMP + L-glutamine + ATP + H2O = GMP + L-glutamate + AMP + diphosphate + 2 H(+) [RHEA:11680]
  Function: Catalyzes the synthesis of GMP from XMP.
  Evidence for the pathway: by sequence model

Pathway: GMP biosynthesis (purine metabolism) in Ralstonia pickettii (strain 12J).
